Organism: Homo sapiens
Source: DisGeNet, disease

Members (256):
1. A2M, AANAT, ABCB1, ADCY5, ADCY7, ADCY8, ADCYAP1, ADCYAP1R1, ADRA2A, ADRB1, AGO1, AGT, AKT1, ALK, ANKK1, APP, APRT, AQP4, AR, ARHGEF10, ARRB2, ARTN, ASMT, ATF3, ATF4, ATP1A3, ATP2A2, ATXN3, BAG1, BDNF, BICC1, BMAL1, BRCA1, CACNA1C, CALM2, CAMK2A, CARTPT, CDH13, CDKN2A, CHAT, CHRM2, CHRNA2, CHRNA4, CHRNA6, CHRNB3, CLOCK, CMKLR1, CNR1, CNR2, CNTF
2. COMT, CPLX1, CPLX2, CREB1, CRH, CRHBP, CRHR1, CRHR2, CRY1, CRY2, CSMD2, CXCL8, CYP2C19, CYP2D6, DAOA, DBH, DEAF1, DGCR8, DGKB, DISC1, DKK4, DLG4, DPP4, DPYSL2, DRD1, DRD2, DRD3, DRD4, DTNBP1, DUSP1, DUSP4, DUSP6, EGR3, ERBB3, ESR1, FEV, FGF17, FGF20, FGFR1, FGFR2, FKBP5, FOLH1, FTO, GABRA3, GABRA6, GABRB3, GAD1, GAL, GAP43, GFAP
3. GH1, GLO1, GLUL, GNB3, GPX1, GRIA1, GRIA3, GRID1, GRIK3, GRIN2A, GRIN2B, GRK2, GRM1, GRM7, GRN, GRPR, GSK3B, GSTM1, GSTT1, GYPE, HCN1, HCRT, HCRTR1, HDAC2, HDAC4, HDAC5, HDAC6, HDAC9, HIF1A, HOMER1, HP, HSD11B1, HTR1A, HTR1B, HTR2A, HTR2C, HTR3A, HTR3B, HTR4, HTR7, HTT, IDO1, IFNG, IGF1, IL18, IL1A, IL1B, IL6, IL6R, IMPA2
4. KCNJ6, KCNK2, LDHA, LEP, LGI1, LIF, LTA4H, M6PR, MAOA, MAOB, MAPK3, MAPK8, MC1R, MC4R, MCHR1, MED12, MT-CO2, MTHFR, MTR, NCAM1, NEFM, NGF, NGFR, NOS2, NOS3, NPAS2, NPS, NPSR1, NPY, NR3C1, NR3C2, NRG1, NRXN1, NTRK2, NTS, OAS2, OPRK1, OPRM1, OR7D4, OXT, OXTR, P2RX7, PCLO, PDE1B, PDE4A, PDE4B, PDE4D, PDYN, PENK, PER2
5. PER3, PEX5L, PFKFB3, PMCH, PNOC, POMC, PPP1R1B, PPP3CC, PRKCI, PSEN1, PTGS2, PYY, RAC1, RELN, REN, RNF123, RORA, S100A10, S100B, SERPINA6, SFRP1, SGCE, SLC18A1, SLC18A2, SLC1A1, SLC1A2, SLC29A3, SLC6A1, SLC6A2, SLC6A3, SLC6A4, SLCO1C1, SNAP25, SOD1, SOD2, SRD5A1, STMN1, SYN1, TAC1, TACR1, TBX19, TH, TIMELESS, TLE1, TNF, TNFRSF1A, TNFRSF1B, TPH1, TPH2, TRH
6. TTR, UCN, VEGFA, VGF, WFS1, WWC1

Category: Mental Depression